4CP.P
Homo sapiens, Comparative Toxicogenomics Database, MeSH C000629597

4CP.P results in decreased activity of protein:
- CAT (PMID 29430958)

Effects on cell and tissue processes:
- 4CP.P results in increased apoptotic process, in K562 Cells (PMID 29430958)
- 4CP.P results in decreased cellular metabolic process, in K562 Cells (PMID 29430958)
- 4CP.P results in increased cellular response to DNA damage stimulus, in K562 Cells (PMID 29430958)
- [4CP.P affects mitotic cell cycle process] which affects G0 to G1 transition, in K562 Cells (PMID 29430958)
- 4CP.P affects lipid catabolic process, in K562 Cells (PMID 29430958)
- [4CP.P affects lipid catabolic process] which results in increased abundance of Thiobarbituric Acid Reactive Substances, in K562 Cells (PMID 29430958)
- 4CP.P affects mitotic cell cycle process, in K562 Cells (PMID 29430958)
- 4CP.P results in increased protein oxidation, in K562 Cells (PMID 29430958)
- 4CP.P affects reactive oxygen species metabolic process, in K562 Cells (PMID 29430958)
- [4CP.P affects reactive oxygen species metabolic process] which results in increased abundance of Reactive Oxygen Species, in K562 Cells (PMID 29430958)
- 4CP.P results in increased superoxide dismutase activity, in K562 Cells (PMID 29430958)
